integration host factor, alpha subunit (himA, PA2738)

Organism: Pseudomonas aeruginosa PAO1
Location: Cytoplasmic
General function: RNA metabolic process, regulation of transcription, DNA-templated, cellular protein metabolic process, DNA recombination
Specific function: DNA binding